Tetrahydrofolate biosynthesis in Haloarcula marismortui (strain ATCC 43049 / DSM 3752 / JCM 8966 / VKM B-1809) (Halobacterium marismortui)

Class: Cofactor biosynthesis

Sub-pathway: 5,6,7,8-tetrahydrofolate from 7,8-dihydrofolate
Step 1 of 1: Dihydrofolate reductase 1, gene folA1 (rrnAC0859), UniProt Q5V3R2, EC 1.5.1.3
  (6S)-5,6,7,8-tetrahydrofolate + NADP(+) = 7,8-dihydrofolate + NADPH + H(+) [RHEA:15009]
Step 1 of 1: Dihydrofolate reductase 2, gene folA2 (pNG7359), UniProt Q5V600, EC 1.5.1.3
  (6S)-5,6,7,8-tetrahydrofolate + NADP(+) = 7,8-dihydrofolate + NADPH + H(+) [RHEA:15009]
  Function: Key enzyme in folate metabolism. Catalyzes an essential reaction for de novo glycine and purine synthesis, and for DNA precursor synthesis (By similarity).
